Nadsyn1 (MGI:MGI:1926164)
Organism: Mus musculus
Type: Gene Ontology causal activity model

Annotated activities:
- Nadsyn1 has NAD+ synthase (glutamine-hydrolyzing) activity [sequence orthology: PMID 12547821]
- Nadsyn1 has NAD+ synthase activity [sequence orthology: PMID 12547821]
- Nadsyn1 acts causally upstream of or within NAD+ biosynthetic process [sequence orthology: PMID 12547821]